Organism: Synechococcus sp. (strain CC9311)

Sub-pathway: dimethylallyl diphosphate from (2E)-4-hydroxy-3-methylbutenyl diphosphate
Step 1 of 1: 4-hydroxy-3-methylbut-2-enyl diphosphate reductase, gene ispH (sync_0292), UniProt Q0IDE5, EC 1.17.7.4
  isopentenyl diphosphate + 2 oxidized [2Fe-2S]-[ferredoxin] + H2O = (2E)-4-hydroxy-3-methylbut-2-enyl diphosphate + 2 reduced [2Fe-2S]-[ferredoxin] + 2 H(+) [RHEA:24488]
  dimethylallyl diphosphate + 2 oxidized [2Fe-2S]-[ferredoxin] + H2O = (2E)-4-hydroxy-3-methylbut-2-enyl diphosphate + 2 reduced [2Fe-2S]-[ferredoxin] + 2 H(+) [RHEA:24825]
  Cofactors: [4Fe-4S] cluster
  Function: Catalyzes the conversion of 1-hydroxy-2-methyl-2-(E)-butenyl 4-diphosphate (HMBPP) into a mixture of isopentenyl diphosphate (IPP) and dimethylallyl diphosphate (DMAPP). Acts in the terminal step of the DOXP/MEP pathway for isoprenoid precursor biosynthesis.
  Evidence for the pathway: by sequence model

Pathway: dimethylallyl diphosphate biosynthesis (isoprenoid biosynthesis) in Synechococcus sp. (strain CC9311).
